Sphingolipid metabolism in Danio rerio (Zebrafish) (Brachydanio rerio)

Class: Lipid metabolism

Member: Alkaline ceramidase 1, gene acer1, UniProt Q568I2, EC 3.5.1.-, 3.5.1.23
  an N-acylsphing-4-enine + H2O => sphing-4-enine + a fatty acid [RHEA:20856]
  N-tetracosanoyl-sphing-4-enine + H2O => tetracosanoate + sphing-4-enine [RHEA:41283]
  an N-acylsphinganine + H2O => sphinganine + a fatty acid [RHEA:33551]
  N-(9Z-octadecenoyl)-sphing-4-enine + H2O => sphing-4-enine + (9Z)-octadecenoate [RHEA:41299]
  N-(15Z-tetracosenoyl)-sphing-4-enine + H2O => (15Z)-tetracosenoate + sphing-4-enine [RHEA:41267]
  Cofactors: Zn(2+)
  Location: Endoplasmic reticulum membrane; Multi-pass membrane protein
  Evidence for the pathway: by similarity
Member: Neutral ceramidase, gene asah2, UniProt Q5W7F1, EC 3.5.1.23
  an N-acylsphing-4-enine + H2O => sphing-4-enine + a fatty acid [RHEA:20856] PMID:15271994
  N-dodecanoylsphing-4-enine + H2O <=> dodecanoate + sphing-4-enine [RHEA:41291] PMID:15271994
  Cofactors: Zn(2+)
  Location: [Neutral ceramidase]: Cell membrane; Single-pass type II membrane protein. Membrane raft; Single-pass type II membrane protein. Membrane, caveola; Single-pass type II membrane protein. Golgi apparatus membrane; Single-pass type II membrane protein. Mitochondrion. Secreted, extracellular exosome
  Function: Plasma membrane ceramidase that hydrolyzes sphingolipid ceramides into sphingosine and free fatty acids at neutral pH (PubMed:15271994). Ceramides, sphingosine, and its phosphorylated form sphingosine-1-phosphate are bioactive lipids that mediate cellular signaling pathways regulating several biological processes including cell proliferation, apoptosis and differentiation. Also catalyzes the reverse reaction allowing the synthesis of ceramides from fatty acids and sphingosine. Together with sphingomyelinase, participates in the production of sphingosine and sphingosine-1-phosphate from the degradation of sphingomyelin, a sphingolipid enriched in the plasma membrane of cells (By similarity). Also participates in the hydrolysis of ceramides from the extracellular milieu allowing the production of sphingosine-1-phosphate inside and outside cells (By similarity).
  Evidence for the pathway: experimental (PMID:15271994)
Member: 3-dehydrosphinganine reductase, gene kdsr, UniProt F1QWW8, EC 1.1.1.102
  3-oxosphinganine + NADPH + H(+) => sphinganine + NADP(+) [RHEA:22640] PMID:30467204
  Location: Endoplasmic reticulum
  Function: Catalyzes the reduction of 3'-oxosphinganine (3-ketodihydrosphingosine/KDS) to sphinganine (dihydrosphingosine/DHS), the second step of de novo sphingolipid biosynthesis.
  Evidence for the pathway: curator inference
Member: Sphingomyelin phosphodiesterase 5, gene smpd5, UniProt F1QG30, EC 3.1.4.12
  a sphingomyelin + H2O => phosphocholine + an N-acylsphing-4-enine + H(+) [RHEA:19253] PMID:19429680
  N-(hexadecanoyl)-sphing-4-enine-1-phosphocholine + H2O => N-hexadecanoylsphing-4-enine + phosphocholine + H(+) [RHEA:45644]
  Cofactors: Mg(2+), Mn(2+)
  Regulation: Activated by the phospholipids cardiolipin, phosphatidylserine, and phosphatidylethanolamine. Strongest activation with cardiolipin.
  Location: Mitochondrion inner membrane; Single-pass type II membrane protein; Intermembrane side. Endoplasmic reticulum membrane; Single-pass membrane protein
  Evidence for the pathway: experimental (PMID:19429680)
Member: Serine palmitoyltransferase small subunit A, gene sptssa, UniProt Q5BJC1
  Location: Endoplasmic reticulum membrane; Multi-pass membrane protein
  Function: Component of the serine palmitoyltransferase multisubunit enzyme (SPT) that catalyzes the initial and rate-limiting step in sphingolipid biosynthesis by condensing L-serine and activated acyl-CoA (most commonly palmitoyl-CoA) to form long-chain bases. The SPT complex is composed of SPTLC1, SPTLC2 or SPTLC3 and SPTSSA or SPTSSB. Within this complex, the heterodimer consisting of SPTLC1 and SPTLC2/SPTLC3 forms the catalytic core. Within the SPT complex, SPTSSA stimulates the catalytic activity and plays a role in substrate specificity, which depends upon the overall complex composition. The SPTLC1-SPTLC2-SPTSSA complex shows a strong preference for C16-CoA substrate, while the SPTLC1-SPTLC3-SPTSSA isozyme uses both C14-CoA and C16-CoA as substrates, with a slight preference for C14-CoA. Independently of its action as a SPT component, may be involved in MBOAT7 localization to mitochondria-associated membranes, a membrane bridge between the endoplasmic reticulum and mitochondria, may hence affect MBOAT7-catalyzed incorporation of arachidonic acid into phosphatidylinositol.
Member: Serine palmitoyltransferase small subunit B, gene sptssb, UniProt Q1RLT2
  Location: Endoplasmic reticulum membrane; Multi-pass membrane protein
  Function: Component of the serine palmitoyltransferase multisubunit enzyme (SPT) that catalyzes the initial and rate-limiting step in sphingolipid biosynthesis by condensing L-serine and activated acyl-CoA (most commonly palmitoyl-CoA) to form long-chain bases. The SPT complex is composed of SPTLC1, SPTLC2 or SPTLC3 and SPTSSA or SPTSSB. Within this complex, the heterodimer consisting of SPTLC1 and SPTLC2/SPTLC3 forms the catalytic core. Within the SPT complex, SPTSSB stimulates the catalytic activity and plays a role in substrate specificity. SPT complexes with this subunit showing a preference for longer acyl-CoAs. The SPTLC1-SPTLC2-SPTSSB complex shows a strong preference for C18-CoA substrate, while the SPTLC1-SPTLC3-SPTSSB isozyme displays an ability to use a broader range of acyl-CoAs, without apparent preference.
